# Plasmablasts
Organism: Homo sapiens
Source: CellTypist, cell subtype

Members (8):
CCND2, CD207, FOXH1, H3C11, MKI67, OR2A25, SDC1, XBP1